Possible Homo sapiens genes, matched automatically to the figure's text: JAK2, GRB2, SOCS3, STAT3, RET, MOS

Caption: Showing Possible effect of the mutation in leptin–leptin receptor signaling pathway
Paper: Whole exome sequencing reveals novel LEPR frameshift mutation in severely obese children from Western India. Arpan Bhatt, et al. Mol Genet Genomic Med. 2019 Jul;7(7):e00692. PMC6625100, F7
Pathway figure: Showing Possible effect of the mutation in leptin–leptin receptor signaling pathway
